Curated chemical-gene interactions, Comparative Toxicogenomics Database
Organism: Cricetulus griseus

Effects on cell and tissue processes:
- [the compound results in increased cellular response to ionizing radiation] which results in increased cell death, in CHO Cells (PMID 29970481)
- the compound inhibits the reaction [[8-dibenzothiophen-4-yl-2-morpholin-4-yl-chromen-4-one results in increased cellular response to ionizing radiation] which results in increased programmed DNA elimination by chromosome breakage], in CHO Cells (PMID 29970481)
- the compound results in increased cellular response to ionizing radiation, in CHO Cells (PMID 29970481)
- the compound inhibits the reaction [Hydrogen Peroxide results in increased protein poly-ADP-ribosylation], in CHO Cells (PMID 29970481)

Compound: olaparib (MeSH C531550)
